4-(2-chloro-4-(2-piperidin-1-ylethoxy)phenyl)-5-(2,6-dichloro-4-hydroxyphenyl)-2-imidazoline
Homo sapiens, Comparative Toxicogenomics Database, MeSH C496952

Interactions in context:
- 4-(2-chloro-4-(2-piperidin-1-ylethoxy)phenyl)-5-(2,6-dichloro-4-hydroxyphenyl)-2-imidazoline binds to and results in increased activity of ESR1 protein (PMID 15658860)
- 4-(2-chloro-4-(2-piperidin-1-ylethoxy)phenyl)-5-(2,6-dichloro-4-hydroxyphenyl)-2-imidazoline binds to and results in increased activity of ESR2 protein (PMID 15658860)
